4-nitrophenolate (Homo sapiens): relations recorded in Recon X
Pathway Commons derived these pairs by rule from the database's reactions. Any PMIDs belong to those reactions, and may not test the pair.

4-nitrophenolate is produced from 4-nitrophenyl phosphate(2-) [PMID 388794, 1730777, 11797369].
4-nitrophenolate is used to produce 2-hydroxy-4-nitrophenolate [PMID 3233219, 15579107]; 4-nitrophenyl hydrogen sulfate [PMID 11535246, 15293241]; 4-nitrophenyl phosphate(2-) [PMID 388794, 1730777, 11797369]; adenosine 3',5'-bismonophosphate(4-) [PMID 11535246, 15293241].
4-nitrophenolate reacts with 3'-phosphonato-5'-adenylyl sulfate(4-) [PMID 11535246, 15293241]; hydrogenphosphate [PMID 388794, 1730777, 11797369].